MNXR203691: reaction in the MetaNetX namespace

Reaction: 2 H(+) + NADPH + 3-demethylubiquinone-10 = 3-demethylubiquinol-10 + NADP(+)
Mass and charge balanced.

The same reaction in each source database:
- Rhea 83247: 3-demethylubiquinone-10 + NADPH + 2 H(+) = 3-demethylubiquinol-10 + NADP(+)
